ACACB (acetyl-CoA carboxylase beta)
Signalling relations curated in SPIKE. Organism: Homo sapiens.

- Interacts with: HLCS [PMID 20085763]